5,7,8-Trihydroxy-2-(4-hydroxyphenyl)-2,3-dihydro-4H-chromen-4-one <=> (2E,4E)-2,4-Dihydroxy-4-[6-(4-hydroxyphenyl)-2,4-dioxodihydro-2H-pyran-3(4H)-ylidene]but-2-enoate
KEGG reaction R13075

Equation:
5,7,8-Trihydroxy-2-(4-hydroxyphenyl)-2,3-dihydro-4H-chromen-4-one <=> (2E,4E)-2,4-Dihydroxy-4-[6-(4-hydroxyphenyl)-2,4-dioxodihydro-2H-pyran-3(4H)-ylidene]but-2-enoate

Compounds:
- 5,7,8-Trihydroxy-2-(4-hydroxyphenyl)-2,3-dihydro-4H-chromen-4-one (C22568, C15H12O6)
- (2E,4E)-2,4-Dihydroxy-4-[6-(4-hydroxyphenyl)-2,4-dioxodihydro-2H-pyran-3(4H)-ylidene]but-2-enoate (C22569, C15H12O8)

Substrate-product pairs:
- 5,7,8-Trihydroxy-2-(4-hydroxyphenyl)-2,3-dihydro-4H-chromen-4-one / (2E,4E)-2,4-Dihydroxy-4-[6-(4-hydroxyphenyl)-2,4-dioxodihydro-2H-pyran-3(4H)-ylidene]but-2-enoate (RC03578)

Pathways:
- Degradation of flavonoids (map00946)

Orthologs:
- naringenin degradation protein FdeC (fdeC, K26181)
- naringenin degradation protein FdeH (fdeH, K26182)

Comment:
- dioxygenation
- unclear reaction

References:
- Maria Marin A et al. Genetic and functional characterization of a novel meta-pathway for degradation of naringenin in Herbaspirillum seropedicae SmR1. Environ Microbiol 18:4653-4661 (2016) PMID:27059806
